antibiotic resistance enabled by ampR (PSEAE)
GO-CAM causal activity model. Organism: Pseudomonas aeruginosa PAO1.
Gene products: ampC, ampR, mexR

Activities:
1. DNA-binding transcription factor activity, enabled by ampR [PMID 25182487]
   input: ampC [PMID 25182487]
   part of: DNA-templated transcription (part of response to antibiotic) [PMID 25182487]
   indirectly positively regulates (+) step 3 (ampC beta-lactamase activity) [PMID 25182487]; step 2 (mexR DNA-binding transcription repressor activity) [PMID 25182487]
2. DNA-binding transcription repressor activity, enabled by mexR [PMID 11208776]
   part of: negative regulation of DNA-templated transcription [PMID 10671465, PMID 11208776]
3. beta-lactamase activity, enabled by ampC [PMID 16251297]
   input: penicillin [PMID 16251297]; cephalosporin [PMID 16251297]
   part of: response to antibiotic (part of antibiotic catabolic process) [PMID 16251297]